Curated chemical-gene interactions, Comparative Toxicogenomics Database
Organism: Xenopus laevis

Interactions in context:
- the compound inhibits the reaction [[6-fluorotestosterone co-treated with Norgestrel] binds to and results in increased activity of AR.L protein] (PMID 33049310)
- the compound binds to and results in increased activity of ESR1.L protein (PMID 33049310)

Compound: S-methyl benzo(1,2,3)thiadiazole-7-carbothioate (MeSH C099403)
